glycine cleavage system protein T2 aminomethyltransferase (gcvT2, PA2442)

Organism: Pseudomonas aeruginosa PAO1
Location: Cytoplasmic
General function: cellular amino acid metabolic process, metabolic process
Specific function: aminomethyltransferase activity, protein binding

Gene Ontology
Function: aminomethyltransferase activity; protein binding
Process: cellular amino acid metabolic process; metabolic process